Enzyme: tRNAPhe 7-[(3-amino-3-carboxypropyl)-4-demethylwyosine37-N4]-methyltransferase
EC 2.1.1.282
Class: Transferases > Transferring one-carbon groups > Methyltransferases
Systematic name: S-adenosyl-L-methionine:tRNAPhe 7-[(3S)-(3-amino-3-carboxypropyl)-4-demethylwyosine-N4]-methyltransferase
Also called: TYW3 (gene name); tRNA-yW synthesizing enzyme-3

Reaction
  S-adenosyl-L-methionine + 7-[(3S)-(3-amino-3-carboxypropyl)]-4-demethylwyosine37 in tRNAPhe = S-adenosyl-L-homocysteine + 7-[(3S)-(3-amino-3-carboxypropyl)]wyosine37 in tRNAPhe

Reactions in KEGG
  S-Adenosyl-L-methionine + 7-[(3S)-3-Amino-3-carboxypropyl]-4-demethylwyosine in tRNA(Phe) <=> S-Adenosyl-L-homocysteine + 7-[(3S)-(3-Amino-3-carboxypropyl)]wyosine in tRNA(Phe) (R10498)

Substrates
  S-adenosyl-L-methionine; 7-[(3S)-(3-amino-3-carboxypropyl)]-4-demethylwyosine37 in tRNAPhe

Products
  S-adenosyl-L-homocysteine; 7-[(3S)-(3-amino-3-carboxypropyl)]wyosine37 in tRNAPhe

Comment
  The enzyme is involved in the biosynthesis of hypermodified tricyclic bases found at position 37 of certain tRNAs. These modifications are important for translational reading-frame maintenance. The enzyme is found in all eukaryotes and in some archaea, but not in bacteria. The eukaryotic enzyme is involved in the biosynthesis of wybutosine.

Orthologs
  tRNA wybutosine-synthesizing protein 3 (TYW3, K15450): human TYW3; budding yeast TYW3; Arabidopsis AT4G04670

History
  EC 2.1.1.282 created 2013, modified 2014

References
  Noma A et al. Biosynthesis of wybutosine, a hyper-modified nucleoside in eukaryotic phenylalanine tRNA. EMBO J 25:2142-54 (2006) PMID:16642040
